L-proline biosynthesis in Burkholderia pseudomallei (strain 668)

Class: Amino-acid biosynthesis

Sub-pathway: L-glutamate 5-semialdehyde from L-glutamate
Step 1 of 2: Glutamate 5-kinase, gene proB (BURPS668_3486), UniProt A3NDS6, EC 2.7.2.11
  L-glutamate + ATP = L-glutamyl 5-phosphate + ADP [RHEA:14877]
  Location: Cytoplasm
  Function: Catalyzes the transfer of a phosphate group to glutamate to form L-glutamate 5-phosphate.
  Evidence for the pathway: by sequence model
